Proposed p38 signal transduction pathways in thyroid cells and MCF-7 breast cancer cells based on data from the present study and previous reports (, )
Regulation of Sodium Iodide Symporter Gene Expression by Rac1/p38β Mitogen-activated Protein Kinase Signaling Pathway in MCF-7 Breast Cancer Cells. Takahiko Kogai, et al. J Biol Chem. 2012 Jan 27;287(5):3292-3300. PMC3270984, F10
